Synthesis and release of ACh by tuft cells
Acetylcholine From Tuft Cells: The Updated Insights Beyond Its Immune and Chemosensory Functions. Jun Pan, et al. Front Cell Dev Biol. 2020;8:606. PMC7359717, F1

Synthesis and release of ACh by tuft cells. Tuft cells may synthesize and release ACh through canonical biosynthesis pathway and other different pathways. Various signals, including bitter substances, ATP and bacterial metabolites, are capable of triggering this process. ATP increases intracellular Ca2+ level via purinergic receptor P2X and the acceleration of Ca2+ promotes the lease of ACh. Bitter substances and bacterial metabolites are sensed by taste receptor type 2 (Tas2R), influence downstream G-protein α-gustducin (GNAT3) and phospholipase C β2 (PLCβ2), induce perturbation of intracellular Ca2+, activate TRPM5 and subsequently result in the release of ACh. In the canonical ACh biosynthesis pathway, extracellular choline is imported via CHT1, catalyzed into ACh with mitochondria-derived acetyl-CoA by ChAT in the cytoplasm. The ACh is then packaged into vesicles and released via VAChT in the exocytosis manner. Redundant ACh will be degraded into choline via acetylcholinesterase (AChE) and butyrylcholinesterase (BChE), and this extracellular choline may be re-uptake for the next cycle. However, there are still questions in the ACh biosynthesis in tuft cells. It is deduced that the synthesis of ACh may also be catalyzed by mitochondrial enzyme CarAT. In gastrointestinal and biliary tract, tuft cells lack the expression of VAChT and CHT1. These cells are speculated to re-uptake choline via CTL1-5 and OCTs, release ACh via direct way, OCT1/2-mediated way, and proteolipid mediatophore or even gap junction.

Possible Homo sapiens genes, matched automatically to the figure's text: GNAT3, CHAT, PLCB2, TRPM5, BCHE, ACHE
